Nucleotide interconversion in Pseudomonas aeruginosa PAO1
Subsystem of Published model iMO1056, a genome-scale metabolic model of Pseudomonas aeruginosa PAO1. It holds 1 reaction and 1 gene.
The model file names no subsystems; reactions are grouped by the subsystem or pathway that their identifiers have in BiGG, VMH, KEGG or MetaCyc, so a group may be only a fragment of its pathway.

reaction | equation | compartment | EC | gene rule | PMID
uridylate kinase (dUMP) | ATP + dUMP ⇌ ADP + dUDP | cytosol | - | pyrH [PA3654] | -